Dual Aspects of Altered Bone Remodeling in Psoriatic Arthritis
Altered Bone Biology in Psoriatic Arthritis. Homaira Rahimi, et al. Curr Rheumatol Rep. 2012 Aug;14(4):349-357. PMC3387493, Fig. 1

Dual Aspects of Altered Bone Remodeling in Psoriatic Arthritis. In the presence of certain differentiation signals, mesenchymal stem cells are induced to become osteoblasts, bone forming cells. Osteoblasts are then stimulated by via pathways including BMP, PGE2 and Wnt signaling. This leads to activation of the master transcription factor RUNX-2 and subsequent new bone formation. The natural antagonist of BMP is Noggin and of the Wnt pathway is DKK1 and Sclerostin; antibodies to these molecules are currently in development to promote bone formation. In bone resorption, osteoclasts derived from precursors receive signaling from inflammatory molecules such as TNF, IL-1, and IL-6. This activates the master regulator RANKL and subsequent bone erosion. A natural inhibitor of osteoclast formation is osteoprotegrin (OPG). Several therapeutic agents (dark red) are used to block steps in these pathways. Additionally, new molecules and pathways such as Btk, Plexin-B1/Sema4D, and TFG-Beta1 are being studied as their specific roles in bone remodeling have yet to be clarified.

Text mining of the figure suggests these Homo sapiens genes: TNF, RUNX2, BTK, SEMA4D
